# AgaR2 - Enterococcaceae

Organism: Enterococcaceae
Source: RegPrecise 3
Regulator type: Transcription factor
Genomes: Enterococcus faecalis V583 (9 genes); Enterococcus faecium DO (3 genes)
Most common sites: TTTGTGGTTATAACCAGTTA, ATTGTGGTTATAGCCAGTTA

Regulated gene orthologs, most conserved first:
- agaR2 (N-acetylgalactosamine utilization transcriptional regulator AgaR2, GntR family): 2 of 2 genomes (EF1809, EfaeDRAFT_2711)
- agaS (Predicted galactosamine-6-phosphate isomerase (EC 5.3.1.-)): 2 of 2 genomes (EF1808, EfaeDRAFT_2712)
- agaY (Tagatose 1,6-diphosphate aldolase (EC 4.1.2.40)): 2 of 2 genomes (EF1807, EfaeDRAFT_2713)
- agaZ (Tagatose-6-phosphate kinase (EC 2.7.1.144) / 1-phosphofructokinase (EC 2.7.1.56)): 1 of 2 genomes (EF1806)
- bgaC (Beta-galactosidase (EC 3.2.1.23)): 1 of 2 genomes (EF1805)
- gadV (Predicted galactosamine disaccharide-specific PTS, EIIB component (EC 2.7.1.69)): 1 of 2 genomes (EF1804)
- gadW (Predicted galactosamine disaccharide-specific PTS, EIIC component (EC 2.7.1.69)): 1 of 2 genomes (EF1803)
- gadE (Predicted galactosamine disaccharide-specific PTS, EIID component (EC 2.7.1.69)): 1 of 2 genomes (EF1802)
- gadF (Predicted galactosamine disaccharide-specific PTS, EIIA component (EC 2.7.1.69)): 1 of 2 genomes (EF1801)

Biological process: N-acetylgalactosamine utilization
Effector: N-acetylgalactosamine-6-phosphate
Regulator family: GntR/Others
